RWDD1 (RWD domain containing 1)
Signalling relations curated in SPIKE. Organism: Homo sapiens.

Interacts with: DRG2 (IP) [PMID 16189514]; RAPGEF4 (IP) [PMID 16713569]; DRG1 (IP) [PMID 16189514]; NUDT18 (Y2H) [PMID 16189514, 17145710]